Increase, COX-2 expression
Key event 1269, AOP-Wiki

Level of organisation: Molecular
Cell type: eukaryotic cell
Component: process gene expression (GO:0010467), object prostaglandin G/H synthase 2 (PR:000013428), action increased
Upstream events: dimerization, AHR/ARNT
Downstream events: Altered, Cardiovascular development/function
Taxa (evidence): Danio rerio (high), Oryzias latipes (high), Gallus gallus (high), mouse (high), human (moderate)
Life stages: Embryo (high)
Sex: Unspecific (high)

Part of:
- Aryl hydrocarbon receptor activation leading to early life stage mortality, via increased COX-2 (AOP 21, as key event)

How it works:
COX Pathway:
https://aopwiki.org/system/dragonfly/production/2017/05/08/7vmvnr8r73_COX_pathway.pdf
- Prostaglandin-endoperoxide synthase (PTGS; KEGG ID E.C. 1.14.99.1) is an enzyme that has two catalytic sites.
- Cyclooxygenase site (COX) catalyzes conversion of arachidonic acid into endoperoxide prostaglandin G2 (Simmons et al 2004).
- Peroxidase active site converts PGG2 to PGH2 (KEGG reactions 1599, 1590). PGH2 is a precursor for synthesis of other prostaglandins (PGEs, PGFs), prostacyclin, and thromboxanes (Simmons et al 2004; Botting & Botting 2011).
- There are two isoforms, COX-1 and COX-2
- COX-2 is inducible by certain chemical exposures, inflammation, during discrete stages of gamete maturation, and more (Green et al 2012).
- However, COX biology is complex and important details of the pathway remain unknown (Grosser 2006).
COX Cardiovascular Roles:
- Prostaglandins which are catalyzed by COX and have roles in cellular homeostasis and in promoting inflammatory responses (Chien et al 2015; Smith et al 2000; Tilley et al 2001; Vane et al 1994).
- Significant evidence suggests a link between COX-2 mediated inflammatory responses and progression of alterations in cardiovascular development and function in murine models, humans, and zebrafish (Danio rerio) (Delgado et al 2004; Gullestad & Aukrust 2005; Hocherl et al 2002; Huang et al 2007; Wong et al 1998 ).
- However, the precise mechanism by which prostaglandins produce alterations in cardiovascular development have not been clearly elucidated (Hocherl & Dreher 2002).

How it is measured or detected:
- COX-2 can be measured as abundance of transcript by use of quantitative real-time polymerase chain reaction (q-RT PCR). Transcript abundance of COX-2 has been measured in whole embryos of fishes (Dong et al 2010; Huang et al 2007; Teraoka et al 2008; 2014) and embryonic hepatic and cardiac tissue of birds (Fujisawa et al 2014).
- COX-2 could be measured by use of ELISA or Western Blot, but commercial kits are not currently available for fishes or birds.

Taxonomic applicability:
COX-2 Structure and Function:
- There is a high level of conservation of COX-2, as well as its function, especially across vertebrates (Havird et al 2008; 2015), indicating that numerous vertebrate taxa might be susceptible to up-regulation in COX-2.
- Typically, teleost fish genomes contain more than one COX-2 gene, likely a result of genome duplication after divergence of teleosts from tetrapods (Ishikawa et al 2007; Havird et al 2015). In zebrafish there are two isoforms, COX-2a and COX-2b (Teraoka et al 2014).
- In invertebrates, COX is found in most crustaceans, the majority of molluscs, but only in specific lineages within Cnidaria and Annelida. COX genes are not found in Hemichordata, Echinodermata, or Platyhelminthes. Insecta COX genes lack in homology, but might function as COX enzymes based on structural analyses (Havird et al 2015).

References:
Bacchi, S., Palumbo, P., Sponta, A., & Coppolino, M. F. (2012). Clinical pharmacology of non-steroidal anti-inflammatory drugs: a review. Anti-Inflammatory & Anti-Allergy Agents in Medicinal Chemistry (Formerly Current Medicinal Chemistry-Anti-Inflammatory and Anti-Allergy Agents), 11(1), 52-64.
Botting, R. M., & Botting, J. H. (2011). C14 Non-steroidal anti-inflammatory drugs. In Principles of Immunopharmacology (pp. 573-584). Birkhäuser Basel.
Chien, P.; Lin, C.; Hsiao, L.; Yang, C. (2015). c-SRC/Pyk2/EGFR/PI3K/Akt/CREB-activated pathway contributes to human cardiomyocyte hypertrophy: Role of COX-2 induction. Mol. Cell. Endocrin. 409. 59-72.
Chandrasekharan, N. V., Dai, H., Roos, K. L. T., Evanson, N. K., Tomsik, J., Elton, T. S., & Simmons, D. L. (2002). COX-3, a cyclooxygenase-1 variant inhibited by acetaminophen and other analgesic/antipyretic drugs: cloning, structure, and expression. Proceedings of the National Academy of Sciences,99(21), 13926-13931.
Crofford, L.J. (1997). COX-1 and COX-2 tissue expression: implications and predictions. J. Rheumatol. Suppl. 49, 15-90.
Degner, S.C.; Kemp, M.Q.; Hockings, J.K.; Romagnolo, D.F. (2007). Cyclooxygenase-2 promoter activation by the aromatic hydrocarbon receptor in breast cancer MCF-7 cells: Repressive effects of conjugated linoleic acid. Nutri. Canc. 56 (2), 248-257.
Delgado R.; Newar, M.; Zewail, A.; Kar, B.; Vaughn, W.; Wu, K.; Aleksic, N,; Sivasubramanian, N.; McKay, K.; Mann, D. (2004). Cyclooxygenase-2 inhibitor treatment improves left ventricle function and mortality in a murine model of doxorubicin-induced heart failure. Circulation. 109, 1428-1433.
Dong, W.; Matsumura, F.; Kullman, S.W. (2010). TCDD induced pericardial edema and relative COX-2 expression in medaka (Oryzias latipes) embryos. Toxicol. Sci. 118 (1), 213-223.
Fujisaw, N.; Nakayama, S.M.M.; Ikenaka, Y.; Ishizuka, M. 2014. TCDD-induced chick cardiotoxicity is abolished by a selective cyclooxygenase-2 (COX-2) inhibitor NS398. Arch. Toxicol. 88, 1739-1748.
Gullestad, L.; Aukrust, P. (2005). Review of trials in chronic heart failure showing broad-spectrum anti-inflammatory approaches. Am. J. Cardiol. 95, 17C-23C; discussion 38C-40C.
Havird, J. C., Kocot, K. M., Brannock, P. M., Cannon, J. T., Waits, D. S., Weese, D. A., ... & Halanych, K. M. (2015). Reconstruction of Cyclooxygenase Evolution in Animals Suggests Variable, Lineage-Specific Duplications, and Homologs with Low Sequence Identity. Journal of molecular evolution, 1-16.
Havird, J. C., Miyamoto, M. M., Choe, K. P., & Evans, D. H. (2008). Gene duplications and losses within the cyclooxygenase family of teleosts and other chordates. Molecular biology and evolution, 25(11), 2349-2359.
Hocherl, K.; Dreher, F.; Kurtz, A.; Bucher, M. (2002). Cyclooxygenase-2 inhibition attenuates liposaccaride-induced cardiovascular failure. Hypertension. 40, 947-953.
Huang, C.; Chen, P., Huang, C.; Yu J. (2007). Aristolochic acid induces heart failure in zebrafish embryos that is mediated by inflammation. Toxicol, Sci. 100 (2), 486-494.
Ishikawa, T. O., Griffin, K. J., Banerjee, U., & Herschman, H. R. (2007). The zebrafish genome contains two inducible, functional cyclooxygenase-2 genes.Biochemical and biophysical research communications, 352(1), 181-187.
Jonsson, M.E.; Kubota, A.; Timme-Laragy, A.R.; Woodin, B.; Stegeman, J.J. (2012). Ahr2-dependence of PCB126 effects on the swim bladder in relation to expression of CYP1 and cox-2 genes in developing zebrafish. Toxicol. Appl. Pharmacol. 265 (2), 166-174.
Picot, D.; Loll, P.J.; Garavito, R.M. (1994). The X-ray crystal structure of the membrane protein prostaglandin H2 synthase-1. Nature. 367 (6460), 243-290.
Simmons, D. L., Botting, R. M., & Hla, T. (2004). Cyclooxygenase isozymes: the biology of prostaglandin synthesis and inhibition. Pharmacological reviews,56(3), 387-437.
Smith WL, DeWitt DL, Garavito RM. Cyclooxygenases: structural, cellular, and molecular biology. Annu Rev Biochem. 2000; 69: 145–182.
Streicher, J.M.; Kamei, K.; Ishikawa, T.; Herschman, H.; Wang, Y. (2010). Compensatory hypertrophy induced by ventricular cardiomyocyte specific COX-2 expression in mice. J. Mol. Cell. Cardiol. 49 (1), 88-94.
Teraoka, H.; Kubota, A.; Kawai, Y.; Hiraga, T. (2008). Prostanoid signaling mediates circulation failure caused by TCDD in developing zebrafish. Interdis. Studies Environ. Chem. Biol. Resp. Chem. Pollut. 61-80.
Teraoka, H.; Okuno, Y.; Nijoukubo, D.; Yamakoshi, A.; Peterson, R.E.; Stegeman, J.J.; Kitazawa, T.; Hiraga, T.; Kubota, A. (2014). Involvement of COX2-thromboxane pathway in TCDD-induced precardiac edema in developing zebrafish. Aquat. Toxicol. 154, 19-25.
Tilley SL, Coffman TM, Koller BH. Mixed messages: modulation of inflammation and immune responses by prostaglandins and thromboxanes. J Clin Invest. 2001; 108: 15–23.
Vane JR, Mitchell JA, Appleton I, Tomlinson A, Bishop-Bailey D, Croxtall J, Willoughby DA. Inducible isoforms of cyclooxygenase and nitric-oxide synthase in inflammation. Proc Natl Acad Sci U S A. 1994;91: 2046–2050.
Wong, S.; Fukuchi, M.; Melnyk, P.; Rodger, I.; Giaid, A. (1998). Induction of cyclooxygenase-2 and activation of nuclear factor-kappaB in myocardium of patients with congestive heart failure. Circulation, 98, 100-103.